DHPR deficiency can be identified through biomarkers in CSF
Elucidation of the Complex Metabolic Profile of Cerebrospinal Fluid Using an Untargeted Biochemical Profiling Assay. Adam D. Kennedy, et al. Mol Genet Metab. 2017 Jun;121(2):83-90. PMC6200411, Figure 6

Biochemical profiling of CSF identified substantial increases of phenylalanine and phenyllactate and decreased homovanillate (HVA) in a pathway where the activity of the tetrahydrobiopterin-dependent enzyme phenylalanine hydroxylase (PAH) was disrupted due to dihydropteridine reductase (DHPR) deficiency.

Possible Homo sapiens genes, matched automatically to the figure's text: TYR, TYRP1, QDPR
